NGRN (Homo sapiens): relations recorded in Comparative Toxicogenomics Database
Pathway Commons computed the links between genes from records about chemicals. Many just mean that two genes share a chemical or a treatment in the cited papers.

NGRN has its expression controlled by INS [PMID 28628672].
NGRN is affected by (-)-epigallocatechin 3-gallate [PMID 22079256]; 3-isobutyl-1-methyl-7H-xanthine [PMID 28628672]; Arsenic Trioxide [PMID 20458559]; CGP 52608 [PMID 28238834]; N(alpha)-methyl-L-tryptophan [PMID 31054353]; Resveratrol [PMID 23557933]; Zinc deficiency [PMID 22171008]; aflatoxin B1 [PMID 27153756]; aristolochic acid A [PMID 33212167]; bisphenol A [PMID 30903817]; bisphenol F [PMID 28628672]; cadmium atom [PMID 35301059]; cyclosporin A [PMID 20106945, 25562108]; dexamethasone [PMID 28628672]; disodium selenite [PMID 18175754]; gold molecular entity [PMID 34973136]; indometacin [PMID 28628672]; lead(0) [PMID 28903495]; paracetamol [PMID 29067470]; perfluorononanoic acid [PMID 32588087]; picoxystrobin [PMID 33512557]; potassium chromate [PMID 22079256]; ribonucleotide; rotenone [PMID 33512557]; sarin [PMID 19522546].
NGRN is affected by valproic acid [PMID 23179753, 25979313, 29154799].
NGRN is in a complex with RORA.